# Isopentenyladenosine-5'-diphosphate + H2O <=> N6-(delta2-Isopentenyl)-adenosine 5'-monophosphate + Orthophosphate
KEGG reaction R08062

Equation:
Isopentenyladenosine-5'-diphosphate + H2O <=> N6-(delta2-Isopentenyl)-adenosine 5'-monophosphate + Orthophosphate

Compounds:
- H2O (C00001, H2O)
- Orthophosphate (C00009, H3PO4)
- N6-(delta2-Isopentenyl)-adenosine 5'-monophosphate (C04713, C15H22N5O7P)
- Isopentenyladenosine-5'-diphosphate (C16426, C15H23N5O10P2)

Substrate-product pairs:
- N6-(delta2-Isopentenyl)-adenosine 5'-monophosphate / Isopentenyladenosine-5'-diphosphate (RC00002)

Pathways:
- Zeatin biosynthesis (map00908)
